Two states of the Hippo pathway in the mammalian tumor microenvironment
Hippo/YAP signaling pathway in colorectal cancer: regulatory mechanisms and potential drug exploration. Lingqiu Zhang, et al. Front Oncol. 2025;15(NA). PMC12221920, F1

Two states of the Hippo pathway in the mammalian tumor microenvironment. Note: When the Hippo signaling pathway is activated, MST1/2 kinases, together with SAV1, phosphorylate and activate LATS1/2. LATS1/2, in conjunction with MOB1A/B, phosphorylates YAP and TAZ. The phosphorylated YAP/TAZ binds to 14-3–3 proteins and is sequestered in the cytoplasm, leading to suppression of YAP/TAZ activity. Additionally, phosphorylated YAP/TAZ undergoes ubiquitination mediated by casein kinase 1 (CK1) and β-transducin repeat-containing protein (β-TrCP), followed by proteasomal degradation. Conversely, when the Hippo signaling pathway is inactivated or suppressed, YAP/TAZ becomes dephosphorylated and activated, translocates into the nucleus, and binds to TEAD transcription factors. This interaction drives the transcription of oncogenic genes, promoting tumor growth, proliferation, and migration

Automatic matches of the figure's words to Homo sapiens gene names (unchecked): MST1, SAV1, LATS1, MOB2
